Curated chemical-gene interactions, Comparative Toxicogenomics Database
Organism: Rattus norvegicus

The compound results in decreased activity of protein:
- Cyp1a1 (PMID 11606809)

The compound results in increased activity of protein:
- Cyp2e1 (PMID 11606809)

The compound results in increased expression of protein:
- Cyp2e1 (PMID 11606809)

Interactions in context:
- the compound results in increased expression of and results in increased activity of CYP2E1 protein (PMID 11606809)

Compound: 1,1-dichloroethane (MeSH C501196)
